Drug group: Methysergide
KEGG drug group DG00835

[Class]
- Neuropsychiatric agent
- DG01483  5-HT1A-receptor agonist
- DG01964  Ergot alkaloid
- DG01982  Antimigraine, ergot alkaloid
- Analgesic
- DG01484  5-HT1B-receptor agonist
- DG01485  5-HT1D-receptor agonist
- DG01518  5-HT1B/1D-receptor agonist

[Members]
- D02357  Methysergide (USAN/INN)
- D00681  Methysergide maleate (USP)

[Comment]
- ATC code: N02CA04
